EC 3.2.1.168: hesperidin 6-O-alpha-L-rhamnosyl-beta-D-glucosidase (BRENDA)
Reaction: hesperidin + H2O = hesperetin + rutinose
Class: Hydrolases > Glycosylases > Glycosidases, i.e. enzymes that hydrolyse O- and S-glycosyl compounds
Synonyms: 6-O-alpha-rhamnosyl-beta-glucosidase, alpha-rhamnosyl-beta-glucosidase, alphaRbetaG, AMIS_8220, hesperidin deglycosylase, rutinase, rutinoside transferase

Protein:
- Acremonium sp., Fagopyrum tataricum [Mazzaferro 2011a, Mazzaferro 2011b, Mazzaferro 2012, Minig 2011, Katayama 2013]
- SES201, isolated from South Patagonia, Argentina; Acremonium sp. [Mazzaferro 2010]
- enzyme is immobilized onto chitosan beads by adsorption and cross-linking; Acremonium sp. [Pinuel 2011]
- A0A286JZ59; Acremonium sp. DSM 24697 [Minig 2015, Mazzaferro 2019]
- AMIS_8220 (I0GZ55) (isolated from sediment and soil samples collected from Antarctica (Base Marambio S56° 14' 31'' W56° 37' 48''), Patagonia Argentina (Rio Turbio S51° 31' 49'' W72° 21' 54'', El Calafate S50° 18' 36'' W72° 14' 42''), and Shala Lake (Ethiopia N7° 25' 30'' E38° 23' 42'')); Actinoplanes missouriensis, Actinoplanes missouriensis 431, Actinoplanes missouriensis ATCC 14538, Actinoplanes missouriensis CBS 188.64, Actinoplanes missouriensis DSM 43046, Actinoplanes missouriensis JCM 3121, Actinoplanes missouriensis NBRC 102363, Actinoplanes missouriensis NCIMB 12654 [Neher 2016]

Reaction and mechanism:
- hesperidin + H2O = hesperetin + rutinose (diglycosidase activity, catalyzing the transglycosylation and hydrolysis reactions); Acremonium sp. [Mazzaferro 2012]
- hesperidin + H2O = hesperetin + rutinose diglycosidase activity, transglycosylation and hydrolysis; Acremonium sp. [Mazzaferro 2011b]

Natural substrates and products:
- hesperidin + H2O -> hesperetin + 6-O-alpha-L-rhamnopyranosyl-beta-D-glucopyranoside (pH 5.0, 60°C); Acremonium sp. [Mazzaferro 2010]
- hesperidin + H2O -> hesperetin + rutinose; Acremonium sp. [Mazzaferro 2012]
- hesperidin + H2O -> hesperitin + rutinose; Actinoplanes missouriensis, Actinoplanes missouriensis NCIMB 12654, Actinoplanes missouriensis 431, Actinoplanes missouriensis NBRC 102363, Actinoplanes missouriensis DSM 43046, Actinoplanes missouriensis JCM 3121, Actinoplanes missouriensis CBS 188.64, Actinoplanes missouriensis ATCC 14538, Acremonium sp. DSM 24697 [Neher 2016, Mazzaferro 2019]

Substrates and products:
- catalysis of rutin hydrolysis (EC 3.2.1.168) and transglycosylation of phenol acceptors by rutinase. Preparation of rutinosides of phenolic acids (vanillic acid, sinapic acid, ferulic acid, and caffeic acid) using the reverse reaction of hydrolysis by rutinase, derived from tartary buckwheat (Fagopyrum tataricum) seeds. Rutinase is used to transfer the rutinose moiety from rutin (sugar donor) to the phenolic acids. The transglycosylation products are detected by NMR spectroscopy. Rutinosylation proceeds at the primary hydroxyl group of rutinose. In the rutinosylation of vanillic acid, sinapic acid, and ferulic acid, a hydroxyl group at the 4-position of the aromatic ring was rutinosylated. When caffeic acid, which contains two hydroxyl groups in the ortho position, is used as the acceptor, the hydroxyl group at the 3-position of the aromatic ring was conjugated to rutinose. Rutinase has high substrate specificity for rutin (quercetin-3-rutinoside) and does not degrade structural homologues such as naringin (naringenin-7-rhamnoglucoside) and quercitrin (quercetin 3-rhamnoside). Phenolic compounds containing two terminal aromatic groups, such as curcumin, nordihydroguaiaretic acid (NDGA), and resveratrol, do not form rutinosides; Fagopyrum tataricum [Katayama 2013]
- diglycosidase enzyme mediates transglycosylation of rutinose (6-O-alpha-L-rhamnosyl-D-glucose) to phenolic compounds. The enzyme 6-O-alpha-rhamnosyl-beta-glucosidase has the capacity to transfer the rutinosyl moiety (6-O-alpha-L-rhamnopyranosyl-beta-D-glucopyranose) from 7-O-rutinosylated flavonoids to hydroxylated organic compounds. This transglycosylation reaction is optimized using hydroquinone (HQ) and hesperidin as rutinose acceptor and donor, respectively. Formation of 4-hydroxyphenyl-beta-rutinoside, NMR analysis. The highest yield of 4-hydroxyphenyl-beta-rutinoside (38%, regarding hesperidin) is achieved in a 2-h process at pH 5.0 and 30°C, with 36 mM OH-acceptor and 5% v/v cosolvent. Under the same conditions, the enzyme synthesized glycoconjugates of various phenolic compounds (phloroglucinol, resorcinol, pyrogallol, catechol), with yields between 12% and 28% and an apparent direct linear relationship between the yield and the pKa value of the aglycon. Use of organic cosolvents (e.g. DMF or DMSO) as a means to increase the availability of the substrate in the reaction medium. The enzyme also efficiently rutinosylates specific hydroxy-acceptor compounds such as 2-phenylethanol, geraniol, and nerol without displaying significant hydrolysis activities; Acremonium sp. DSM 24697 [Mazzaferro 2019]
- hydrolysis not detected in aqueous medium without ethanol; Acremonium sp. [Minig 2011]
- in addition, when incubated with 5% (v/v) ethanol as acceptor and hesperidin and hesperidin methylchalcone as sugar donors another glycosylated product is found as a result of a transglycosylation reaction: ethyl rutinoside, indicating that alpha-rhamnosyl-beta-glucosidase is able to transfer disaccharide units to OH-acceptors in an aqueous medium; Acremonium sp. [Mazzaferro 2010]
- no activity with rutin, diosmin, isoquercitrin, naringin, or laminarin, and no activity with 4-nitrophenyl-alpha-L-rhamnopyranoside. The enzyme shows specificity for 7-O-rutinosylated flavonoids; Actinoplanes missouriensis, Actinoplanes missouriensis NCIMB 12654, Actinoplanes missouriensis 431, Actinoplanes missouriensis NBRC 102363, Actinoplanes missouriensis DSM 43046, Actinoplanes missouriensis JCM 3121, Actinoplanes missouriensis CBS 188.64, Actinoplanes missouriensis ATCC 14538 [Neher 2016]
- no dectectable enzyme activity using the 7-O-beta-neohesperidosides: naringin and neohesperidin as substrates, or the 3-O-beta-rutinoside rutin; Acremonium sp. [Mazzaferro 2010]
- the enzyme shows a high alpha-rhamnosyl-beta-glucosidase transglycosylation activity with hesperidin and 4-methylumbelliferone resulting in formation of 4-methylumbelliferyl-rutinoside nd hesperetin, overview; Acremonium sp. [Mazzaferro 2012]
- 2-phenethyl rutinoside + H2O -> 2-phenylethanol + 6-O-alpha-L-rhamnopyranosyl-beta-D-glucopyranoside (purified aromatic an terpenyl rutinosides are incubated as substrates, no activity in aqueous medium, 3.8% in 12% ethanol); Acremonium sp. [Minig 2011]
- 2-phenylethanol + hesperidin -> 2-phenylethyl beta-D-rutinoside + hesperetin; Acremonium sp. DSM 24697 [Mazzaferro 2019]
- 4-methylumbelliferyl-beta-D-glucopyranoside + H2O -> 4-methylumbelliferol + D-glucose; Actinoplanes missouriensis, Actinoplanes missouriensis NCIMB 12654, Actinoplanes missouriensis 431, Actinoplanes missouriensis NBRC 102363, Actinoplanes missouriensis DSM 43046, Actinoplanes missouriensis JCM 3121, Actinoplanes missouriensis CBS 188.64, Actinoplanes missouriensis ATCC 14538 [Neher 2016]
- 4-methylumbelliferyl-beta-D-rutinoside + H2O -> 4-methylumbelliferol + D-rutinose; Actinoplanes missouriensis, Actinoplanes missouriensis NCIMB 12654, Actinoplanes missouriensis 431, Actinoplanes missouriensis NBRC 102363, Actinoplanes missouriensis DSM 43046, Actinoplanes missouriensis JCM 3121, Actinoplanes missouriensis CBS 188.64, Actinoplanes missouriensis ATCC 14538 [Neher 2016]
- 4-nitrophenyl-beta-D-glucopyranoside + H2O -> 4-nitrophenol + D-glucose (1% activity compared to hesperidin); Actinoplanes missouriensis [Neher 2016]
- 4-nitrophenyl-beta-D-rutinoside + H2O -> 4-nitrophenol + D-rutinose (91% activity compared to hesperidin); Actinoplanes missouriensis [Neher 2016]
- catechol + hesperidin -> 2-hydroxyphenyl beta-D-rutinoside + hesperetin; Acremonium sp. DSM 24697 [Mazzaferro 2019]
- diosmin + H2O -> didymin + 6-O-alpha-L-rhamnopyranosyl-beta-D-glucopyranoside (a 7-O-beta-rutinoside, pH 5.0, 60°C, 3.3% relative activity compared to hesperidin as substrate); Acremonium sp. [Mazzaferro 2010]
- eriocitrin + H2O -> eriodictyol + 6-O-alpha-L-rhamnopyranosyl-beta-D-glucopyranoside (a 7-O-beta-rutinoside, pH 5.0, 60°C, 89.7% relative activity compared to hesperidin as substrate); Acremonium sp. [Mazzaferro 2010]
- geraniol + hesperidin -> geranyl beta-D-rutinoside + hesperetin; Acremonium sp. DSM 24697 [Mazzaferro 2019]
- geranyl rutinoside + H2O -> geraniol + 6-O-alpha-L-rhamnopyranosyl-beta-D-glucopyranoside (purified aromatic an terpenyl rutinosides are incubated as substrates, no activity in aqueous medium, 2.9% in 12% ethanol); Acremonium sp. [Minig 2011]
- hesperidin + H2O -> hesperetin + 6-O-alpha-L-rhamnopyranosyl-beta-D-glucopyranoside; Acremonium sp. [Pinuel 2011]
- hesperidin + H2O -> hesperetin + 6-O-alpha-L-rhamnopyranosyl-beta-D-glucopyranoside (i.e. hesperitin 7-(6-O-alpha-rhamnopyranosyl)-beta-D-glucopyranoside, pH 5.0, 60°C, substrates and products of the enzymatic reaction are analyzed by UV-MALDI-TOF/TOF mass spectrometry; product: i.e. hesperetin + rutinose, substrates and products of the enzymatic reaction are analyzed by UV-Maldi-TOF/TOF mass spectrometry); Acremonium sp. [Mazzaferro 2010]
- hesperidin + H2O -> hesperetin + 6-O-alpha-L-rhamnopyranosyl-beta-D-glucopyranoside (product: i.e. hesperetin + rutinose); Acremonium sp. [Mazzaferro 2012]
- hesperidin + H2O -> hesperetin + 6-O-alpha-L-rhamnopyranosyl-beta-D-glucopyranoside (purified aromatic and terpenyl rutinosides are incubated as substrates, 14.3% relative activity in aqueous medium, 21.7% in 12% ethanol; product: i.e. hesperetin + rutinose); Acremonium sp. [Minig 2011]
- hesperidin + H2O -> hesperitin + rutinose; Acremonium sp. DSM 24697 [Minig 2015]
- hesperidin + H2O -> hesperitin + rutinose (6-O-alpha-rhamnosyl-beta-glucosidase activity); Acremonium sp. DSM 24697 [Mazzaferro 2019]
- hesperidin + H2O herperidin occurs in lemons and oranges in high concentrations and contributes to juice clouding. Enzymatic hydrolysis via the diglycosidase is useful to remove the unpleasant taste or for juice clarification, a deglycosylation (hydrolysis and transglycosylation) in a single step; products: hesperetin + 6-O-alpha-L-rhamnopyranosyl-beta-D-glucopyranoside i.e. hesperetin + rutinose; Acremonium sp. [Mazzaferro 2011b]
- hesperidin methylchalcone + H2O -> hesperetin methylchalcone + 6-O-alpha-L-rhamnopyranosyl-beta-D-glucopyranoside; Acremonium sp. [Pinuel 2011]
- hesperidin methylchalcone + H2O -> hesperetin methylchalcone + 6-O-alpha-L-rhamnopyranosyl-beta-D-glucopyranoside (91% activity compared to hesperidin); Actinoplanes missouriensis, Actinoplanes missouriensis NCIMB 12654, Actinoplanes missouriensis 431, Actinoplanes missouriensis NBRC 102363, Actinoplanes missouriensis DSM 43046, Actinoplanes missouriensis JCM 3121, Actinoplanes missouriensis CBS 188.64, Actinoplanes missouriensis ATCC 14538 [Neher 2016]
- hesperidin methylchalcone + H2O -> hesperetin methylchalcone + 6-O-alpha-L-rhamnopyranosyl-beta-D-glucopyranoside (a 7-O-beta-rutinoside, pH 5.0, 60°C, 58.5% relative activity compared to hesperidin as substrate); Acremonium sp. [Mazzaferro 2010]
- hydroquinone + hesperidin -> 4-hydroxyphenyl-beta-D-rutinoside + hesperetin; Acremonium sp. DSM 24697 [Mazzaferro 2019]
- narirutin + H2O -> naringenin + 6-O-alpha-L-rhamnopyranosyl-beta-D-glucopyranoside (a 7-O-beta-rutinoside, pH 5.0, 60°C, 61% relative activity compared to hesperidin as substrate); Acremonium sp. [Mazzaferro 2010]
- nerol + hesperidin -> neryl beta-D-rutinoside + hesperetin; Acremonium sp. DSM 24697 [Mazzaferro 2019]
- neryl rutinoside + H2O -> nerol + 6-O-alpha-L-rhamnopyranosyl-beta-D-glucopyranoside (purified aromatic an terpenyl rutinosides are incubated as substrates, no activity in aqueous medium, 2.9% in 12% ethanol); Acremonium sp. [Minig 2011]
- phloroglucinol + hesperidin -> 3,5-dihydroxyphenyl beta-D-rutinoside + hesperetin; Acremonium sp. DSM 24697 [Mazzaferro 2019]
- pyrogallol + hesperidin -> 2,3-dihydroxyphenyl beta-D-rutinoside + hesperetin; Acremonium sp. DSM 24697 [Mazzaferro 2019]
- rutin + caffeic acid -> quercetin + caffeic acid 3'-O-rutinoside; Fagopyrum tataricum [Katayama 2013]
- rutin + ferulic acid -> quercetin + ferulic acid 4'-O-rutinoside; Fagopyrum tataricum [Katayama 2013]
- rutin + sinapic acid -> quercetin + sinapic acid 4'-O-rutinoside; Fagopyrum tataricum [Katayama 2013]
- rutin + vanillic acid -> quercetin + vanillic acid 4'-O-rutinoside; Fagopyrum tataricum [Katayama 2013]

Metals and ions:
- metal ions Mn2+, Ca2+, and Na+ at 1 mM do not affect the enzyme activity; Actinoplanes missouriensis [Neher 2016]
- no influence of manganese on the enzyme activity; Acremonium sp. [Mazzaferro 2010]
- Ba2+ (reduces the activity in the range of 10-50%); Acremonium sp. [Mazzaferro 2010]
- Ca2+ (reduces the activity in the range of 10-50%); Acremonium sp. [Mazzaferro 2010]
- Cu2+ (deleterious for enzyme activity); Acremonium sp. [Mazzaferro 2010]
- EDTA (reduces the activity in the range of 10-50%); Acremonium sp. [Mazzaferro 2010]
- Fe2+ (reduces the activity in the range of 10-50%); Acremonium sp. [Mazzaferro 2010]
- Hg2+ (deleterious for enzyme activity); Acremonium sp. [Mazzaferro 2010]
- K+ (25% activation at 10 mM); Actinoplanes missouriensis [Neher 2016]
- Mg2+ (reduces the activity in the range of 10-50%); Acremonium sp. [Mazzaferro 2010]
- Ni2+ (reduces the activity in the range of 10-50%); Acremonium sp. [Mazzaferro 2010]
- Zn2+ (reduces the activity in the range of 10-50%); Acremonium sp. [Mazzaferro 2010]

Activators (+):
- dimethylformamide (cosolvent DMF improves the transglycosylation yields in concentrations of 2%-10% v/v, whereas at higher concentrations (>20% v/v DMF), it turns out to be deleterious for the process); Acremonium sp. DSM 24697 [Mazzaferro 2019]
- DMSO (cosolvent DMF improves the transglycosylation yields in concentrations of 2%-10% v/v, whereas at higher concentrations (>30% v/v DMSO), it turns out to be deleterious for the process); Acremonium sp. DSM 24697 [Mazzaferro 2019]

Inhibitors (-):
- DMSO (1 h incubation at 60°C, no loss of activity at 10% v/v DSMO, 40% loss at 20% v/v DSMO, and no activity at 50% v/v DSMO of the free enzyme. The immobilized enzyme retains 82% of the activity, independently of DSMO concentration after the exposure at high temperature); Acremonium sp. [Pinuel 2011]
- DMSO (enzyme hydrolytic activity is not modified by addition of 2% v/v DMSO and is significantly diminished at DMSO concentration of 10% v/v. After 18 h incubation the yield of product is nervertheless increased by 2fold; hydrolytic activity tested with 1.8 mM hesperidin as substrate. Activity is not modified by addition of 2% (v/v) DMSO, but is significantly diminished when the concentration is increased up to 10% (v/v). Hydrolysis yield is increased upon addition of DMSO, with hesperetin final concentrations in the range of 0.47-0.95 mM after 18 h reaction); Acremonium sp. [Mazzaferro 2012]
- EDTA; Actinoplanes missouriensis [Neher 2016]
- Mg2+; Actinoplanes missouriensis [Neher 2016]
- Zn2+; Actinoplanes missouriensis [Neher 2016]

KM:
- reaction kinetics, rutinoside transferase; Acremonium sp. DSM 24697 [Mazzaferro 2019]
- 1.77 mM for hesperidin (pH 5.0, 60°C); Acremonium sp. [Mazzaferro 2010]
- 1.8 mM for hesperidin (free enzyme, pH 5.0, 60°C); Acremonium sp. [Pinuel 2011]
- 38.7 mM for hesperidin methylchalcone (immobilized enzyme, pH 5.0, 60°C, the change in the affinity of the enzyme to its substrate compared to the free enzyme is probably caused by structural changes introduced by the immobilization process and by the lower accessibility to the active site); Acremonium sp. [Pinuel 2011]
- 8 mM for hesperidin (immobilized enzyme, pH 5.0, 60°C, the change in the affinity of the enzyme to its substrate compared to the free enzyme is probably caused by structural changes introduced by the immobilization process and by the lower accessibility to the active site); Acremonium sp. [Pinuel 2011]
- 8.7 mM for hesperidin methylchalcone (free enzyme, pH 5.0, 60°C); Acremonium sp. [Pinuel 2011]
- 8.73 mM for hesperidin methylchalcone (pH 5.0, 60°C); Acremonium sp. [Mazzaferro 2010]

kcat:
- 32.4 s-1 for hesperidin (pH 5.0, 60°C); Acremonium sp. [Mazzaferro 2010]
- 68.2 s-1 for hesperidin methylchalcone (pH 5.0, 60°C); Acremonium sp. [Mazzaferro 2010]

kcat/KM:
- 18.3 mM-1 s-1 for hesperidin (pH 5.0, 60°C); Acremonium sp. [Mazzaferro 2010]
- 7.8 mM-1 s-1 for hesperidin methylchalcone (pH 5.0, 60°C); Acremonium sp. [Mazzaferro 2010]

Specific activity:
- 1.8 µmol/min/mg (purified recombinant enzyme, substrate hesperidin, pH 7.0, 55°C); Actinoplanes missouriensis [Neher 2016]

Function:
- determination of antiviral activity against FCV strain F9 propagated and titrated on CRFK cells; Fagopyrum tataricum [Katayama 2013]
- the hesperidin deglycosylation activity and diglycosidase production of the enzyme in Actinoplanes missouriensis strain 431 is 3 to 4 orders of magnitude higher than the corresponding monoglycosidase activities; Actinoplanes missouriensis [Neher 2016]
- evolution (the enzyme belongs to the glycoside hydrolase family 55, GH55); Actinoplanes missouriensis [Neher 2016]
- physiological function (phenolic compounds (phenolic acids, flavonoids, lignans, and tannins) and especially phenolic glycosides often show activity against several viruses such as rotavirus, herpes virus, and influenza virus. Glycosylation can potentiate the antiviral effect of the phenolic compound); Fagopyrum tataricum [Katayama 2013]

Expression:
- up-regulated (hesperidin acts as both a carbon source and an inducer of the alpha-rhamnosyl-beta-glucosidase); Acremonium sp. DSM 24697 [Mazzaferro 2019]
- up-regulated (the enzyme is induced by growth on hesperidin); Actinoplanes missouriensis [Neher 2016]

Localisation:
- cell bound; Acremonium sp. [Mazzaferro 2010]
- extracellular; Acremonium sp., Actinoplanes missouriensis, Acremonium sp. DSM 24697 [Mazzaferro 2010, Neher 2016, Minig 2015]

Source tissue:
- culture condition:hesperidin-grown cell; Actinoplanes missouriensis [Neher 2016]
- seed; Fagopyrum tataricum [Katayama 2013]

Post-translational modification:
- glycoprotein; Acremonium sp. [Mazzaferro 2010]

Variants:
- immobilization of the enzyme by adsorption and crosslinking onto polyaniline-iron (PI) particles, method, overview. The immobilization yield and efficiency are relatively high, 31.2% and 8.9%, respectively. The heterogeneous preparation shows lower stability in comparison with the soluble form of the enzyme in operational conditions at 60°C due to protein metal-catalyzed oxidation achieved by iron traces supplied from the support. The harmful effect can be overcome by coating of the iron particles with polyethyleneimine (0.84 mg/g) previously to immobilization of the catalyst. The increased stability of the catalyst is correlated with the amount of iron released from the support. Under operational conditions, the uncoated particles lose between 76% and 52% activity after two cycles of reuse, whereas the PEI-coated preparation reduces 45-28% activity after five cycles of reuse in the range of pH 5.0-10, respectively; Acremonium sp. DSM 24697 [Minig 2015]

Subunits:
- peptide mapping; Actinoplanes missouriensis [Neher 2016]
- x * 60000, recombinant His-tagged enzyme, SDS-PAGE, x * 60000, abouot, sequence calculation; Actinoplanes missouriensis [Neher 2016]

Molecular weight:
- 42220 Da (mass spectrometry); Acremonium sp. [Mazzaferro 2010]
- 46000 Da (SDS-PAGE); Acremonium sp. [Mazzaferro 2010]

pH optimum:
- 5; Acremonium sp., Acremonium sp. DSM 24697, Fagopyrum tataricum [Mazzaferro 2010, Minig 2015, Katayama 2013]
- 5 (6-O-alpha-rhamnosyl-beta-glucosidase and rutinoside transferase); Acremonium sp. DSM 24697 [Mazzaferro 2019]
- 5 (assay at); Acremonium sp. [Mazzaferro 2012, Minig 2011, Pinuel 2011]
- 7 (assay at); Actinoplanes missouriensis [Neher 2016]

pH range:
- 4-8 (pH 4: ca. 70% relative activity, pH 8: ca. 60% relative activity); Acremonium sp. [Mazzaferro 2010]

Temperature optimum:
- study of the effect of temperature on the leakage of alpha-rhamnosyl-beta-glucosidase immoblized on chitosan-silica-polyethyleneimine beads; Acremonium sp. [Pinuel 2011]
- 30 °C (assay at); Acremonium sp. [Minig 2011]
- 30 °C (rutinoside transferase); Acremonium sp. DSM 24697 [Mazzaferro 2019]
- 40 °C; Fagopyrum tataricum [Katayama 2013]
- 55 °C (assay at); Actinoplanes missouriensis [Neher 2016]
- 60 °C; Acremonium sp. DSM 24697 [Minig 2015]
- 60 °C (6-O-alpha-rhamnosyl-beta-glucosidase); Acremonium sp. DSM 24697 [Mazzaferro 2019]
- 60 °C (assay at); Acremonium sp. [Mazzaferro 2012, Pinuel 2011]
- 70 °C (also active at 5°C, Tm of 74.6°C and a calculated activation energy Ea of 183.3 kJ/mol); Acremonium sp. [Mazzaferro 2010]

Temperature range:
- 40-80 °C (40°C: ca. 20% relative activity, 80°C: ca. 50% relative activity); Acremonium sp. [Mazzaferro 2010]

pI:
- 5.7 (isoelectric focusing); Acremonium sp. [Mazzaferro 2010]
- 5.7 (since the isoelectric point of the enzyme is acidic, it is expected to interact with polyethyleneimine under the conditions of the immobilzation procedure); Acremonium sp. [Pinuel 2011]

pH stability:
- 4-7 (the purified native enzyme is stable at pH 4.0-7.0); Fagopyrum tataricum [Katayama 2013]

Thermal stability:
- 25-50 °C (purified recombinant enzyme, stable for at least 1 h); Actinoplanes missouriensis [Neher 2016]
- 60 °C (the purified native enzyme is stable up to 60°C); Fagopyrum tataricum [Katayama 2013]
- 74.6 °C (Tm of 74.6°C and a calculated activation energy Ea of 183.3 kJ/mol); Acremonium sp. [Mazzaferro 2010]

Storage:
- 8°C, immobilized enzyme, retains 100% activity during a long-term storage; Acremonium sp. [Pinuel 2011]

Organic solvents:
- Ethanol (hydrolysis only in the presence of 12% ethanol, no enzyme activity in aqueous medium); Acremonium sp. [Minig 2011]
- Ethanol (increasing ethanol concentration 0-20% shows to diminish hesperidin hydrolysis, but total activity, hydrolysis plus transglycosylation activity increases); Acremonium sp. [Mazzaferro 2010]

Cloning:
- phylogenetic analysis, functional recombinant expression of C-terminally His-tagged enzyme in Escherichia coli strain BL21 Star (DE3) cytosol as soluble protein; Actinoplanes missouriensis [Neher 2016]

Purification:
- native enzyme from culture supernatant to homogeneity by hydrophobic interaction and anion exchange chromatography; Acremonium sp. DSM 24697 [Mazzaferro 2019]
- native enzyme from seeds by anion exchange chromatography and dialysis; Fagopyrum tataricum [Katayama 2013]
- recombinant His-tagged enzyme from Escherichia coli strain BL21 Star (DE3); Actinoplanes missouriensis [Neher 2016]
- to homogeneity, fractionation with ammonium sulfate and two chromatographic steps: butyl-agarose and QAE-Sephadex; Acremonium sp. [Mazzaferro 2010, Minig 2011]

Application:
- rutinose-containing glycoconjugates are resistant to hydrolysis in human tissues because of the absence of rutinoside-attacking glycosidases such as rhamnosidases or alpha-L-rhamnosyl-beta-D-glucosidases. Thus, rutinose-capped HQ may offer an additional advantage over other hydroquinone (HQ)-containing glycoconjugates in that it may be less prone to enzymatic degradation than, for example, glucosylated HQ when applied to human skin. Moreover, rutinosides have potential applications as food additives and antiviral agents; Acremonium sp. DSM 24697 [Mazzaferro 2019]
- rutinose-containing glycoconjugates of phenolics might have antiviral activity and by useful as therapeutics/antiviral agents; Fagopyrum tataricum [Katayama 2013]
- biotechnology (bulk biotransformations, the hydrolytic and transglycosidic activity of alpha-rhamnosyl-beta-glucosidase has potential use for industrial processing of plant-based food and the products of the transglycosylation products could play a role as starting materials for the development of new drugs. The immobilization allows the kinetic control of the process); Acremonium sp. [Pinuel 2011]
- food industry (potential use of the enzyme for biotechnoligical applications, e.g. in aroma modulation of fermented foods); Acremonium sp. [Minig 2011]
- food industry herperidin occurs in lemons and oranges in high concentrations and contributes to juice clouding. Enzymatic hydrolysis via the diglycosidase is useful to remove the unpleasant taste or for juice clarification, a deglycosylation (hydrolysis and transglycosylation) in a single step; Acremonium sp. [Mazzaferro 2011b]

Names used:
- 6-O-alpha-rhamnosyl-beta-glucosidase; Acremonium sp. DSM 24697 [Mazzaferro 2019]
- alpha-rhamnosyl-beta-glucosidase; Acremonium sp., Acremonium sp. DSM 24697 [Mazzaferro 2011b, Mazzaferro 2012, Minig 2011, Minig 2015]
- alpha-rhamnosyl-beta-glucosidase (a diglycosidase, catalyzing the transglycosylation and hydrolysis reactions); Acremonium sp. [Pinuel 2011]
- alphaRbetaG; Acremonium sp. DSM 24697 [Mazzaferro 2019]
- AMIS_8220; Actinoplanes missouriensis [Neher 2016]
- hesperidin deglycosylase; Actinoplanes missouriensis [Neher 2016]
- rutinase; Fagopyrum tataricum [Katayama 2013]
- rutinoside transferase; Acremonium sp. DSM 24697 [Mazzaferro 2019]

Organism:
- formerly identified as Stilbella fimetaria, under morphological basis reidentified as Acremonium sp. DSM 24697, i.e. Acremonium sp. SES201; Acremonium sp. [Mazzaferro 2011a]

References:
[Mazzaferro 2010] Mazzaferro, L.; Pinuel, L.; Minig, M.; Breccia, J.D. Extracellular monoenzyme deglycosylation system of 7-O-linked flavonoid beta-rutinosides and its disaccharide transglycosylation activity from Stilbella fimetaria (2010), Arch. Microbiol., 192, 383-393.
[Mazzaferro 2011a] Mazzaferro, L.; Pinuel, L.; Minig, M.; Breccia, J.D. Erratum: Extracellular monoenzyme deglycosylation system of 7-O-linked flavonoid beta-rutinosides and its disaccharide transglycosylation activity from Stilbella fimetaria (2011), Arch. Microbiol., 193, 461.
[Mazzaferro 2011b] Mazzaferro, L.S.; Breccia, J.D. Functional and biotechnological insights into diglycosidases (2011), Biocatal. Biotransform., 29, 103-112.
[Mazzaferro 2012] Mazzaferro, L.S.; Pinuel, L.; Erra-Balsells, R.; Giudicessi, S.L.; Breccia, J.D. Transglycosylation specificity of Acremonium sp. alpha-rhamnosyl-beta-glucosidase and its application to the synthesis of the new fluorogenic substrate 4-methylumbelliferyl-rutinosid (2012), Carbohydr. Res., 347, 69-75.
[Minig 2011] Minig, M.; Mazzaferro, L.S.; Erra-Balsells, R.; Petroselli, G.; Breccia, J.D. alpha-Rhamnosyl-beta-glucosidase-catalyzed reactions for analysis and biotransformations of plant-based foods (2011), J. Agric. Food Chem., 59, 11238-11243.
[Pinuel 2011] Pinuel, L.; Mazzaferro, L.; Breccia, J.D. Operational stabilization of fungal alpha-rhamnosyl-beta-glucosidase by immobilization on chitosan composites (2011), Process Biochem., 46, 2330-2335.
[Neher 2016] Neher, B.D.; Mazzaferro, L.S.; Kotik, M.; Oyhenart, J.; Halada, P.; Kren, V.; Breccia, J.D. Bacteria as source of diglycosidase activity Actinoplanes missouriensis produces 6-O-alpha-L-rhamnosyl-beta-D-glucosidase active on flavonoids (2016), Appl. Microbiol. Biotechnol., 100, 3061-3070 .
[Minig 2015] Minig, M.; Mazzaferro, L.; Capecce, A.; Breccia, J. Polyethyleneimine coating of magnetic particles increased the stability of an immobilized diglycosidase (2015), Biotechnol. Appl. Biochem., 62, 94-100 .
[Mazzaferro 2019] Mazzaferro, L.S.; Weiz, G.; Braun, L.; Kotik, M.; Pelantova, H.; Kren, V.; Breccia, J.D. Enzyme-mediated transglycosylation of rutinose (6-O-alpha-L-rhamnosyl-D-glucose) to phenolic compounds by a diglycosidase from Acremonium sp. DSM 24697 (2019), Biotechnol. Appl. Biochem., 66, 53-59 .
[Katayama 2013] Katayama, S.; Ohno, F.; Yamauchi, Y.; Kato, M.; Makabe, H.; Nakamura, S. Enzymatic synthesis of novel phenol acid rutinosides using rutinase and their antiviral activity in vitro (2013), J. Agric. Food Chem., 61, 9617-9622 .